Reaction: malonyl-CoA + 5 (S)-methylmalonyl-CoA + Rifamycin-Cyc-Pentaketide-Acps + 4 NADPH = an undecaketide-[rifamycin-PKS] + 6 CO2 + 4 NADP(+) + 6 CoA + 2 H2O
Not balanced or not checked.
Compounds:
- malonyl-CoA (MNXM1106093; chebi:57384), C24H33N7O19P3S, charge -5, SMILES CC(C)(COP(=O)([O-])OP(=O)([O-])OC[C@H]1O[C@@H](N2C=NC3=C2N=CN=C3N)[C@H](O)[C@@H]1OP(=O)([O-])[O-])[C@@H](O)C(=O)NCCC(=O)NCCSC(=O)CC(=O)[O-]
- (S)-methylmalonyl-CoA (MNXM1107904; chebi:57327), C25H35N7O19P3S, charge -5, SMILES C[C@@H](C(=O)[O-])C(=O)SCCNC(=O)CCNC(=O)[C@H](O)C(C)(C)COP(=O)([O-])OP(=O)([O-])OC[C@H]1O[C@@H](N2C=NC3=C2N=CN=C3N)[C@H](O)[C@@H]1OP(=O)([O-])[O-]
- Rifamycin-Cyc-Pentaketide-Acps (MNXM12892; seedM:cpd28116), C32H43N4O14PS*2, charge 0, SMILES [*][NH2+][C@@H](COP(=O)([O-])OCC(C)(C)[C@@H](O)C(=O)NCCC(=O)NCCSC(=O)C(C)/C=C(\C)C(=O)C1=C(O)C(C)C(O)C2=C1C(=O)C=C(N)C2=O)C([*])=O
- NADPH (MNXM738702; chebi:57783), C21H26N7O17P3, charge -4, SMILES NC(=O)C1=CN([C@@H]2O[C@H](COP(=O)([O-])OP(=O)([O-])OC[C@H]3O[C@@H](N4C=NC5=C4N=CN=C5N)[C@H](OP(=O)([O-])[O-])[C@@H]3O)[C@@H](O)[C@H]2O)C=CC1
- an undecaketide-[rifamycin-PKS] (MNXM12894; metacycM:Rifamycin-Undecaketide-Acps), C49H72N4O18PS*2, charge -1, SMILES [*]N[C@@H](COP(=O)([O-])OCC(C)(C)[C@@H](O)C(=O)NCCC(=O)NCCSC(=O)/C(C)=C/C=C/[C@H](C)[C@H](O)[C@@H](C)[C@@H](O)[C@@H](C)[C@H](O)[C@H](C)[C@@H](O)C(C)/C=C(\C)C(=O)C1=C(O)C(C)C(O)C2=C1C(=O)C=C(N)C2=O)C([*])=O
- CO2 (MNXM13; chebi:16526), CO2, charge 0, SMILES O=C=O
- NADP(+) (MNXM5; chebi:58349), C21H25N7O17P3, charge -3, SMILES NC(=O)C1=CC=C[N+]([C@@H]2O[C@H](COP(=O)([O-])OP(=O)([O-])OC[C@H]3O[C@@H](N4C=NC5=C4N=CN=C5N)[C@H](OP(=O)([O-])[O-])[C@@H]3O)[C@@H](O)[C@H]2O)=C1
- CoA (MNXM727276; chebi:57287), C21H32N7O16P3S, charge -4, SMILES CC(C)(COP(=O)([O-])OP(=O)([O-])OC[C@H]1O[C@@H](N2C=NC3=C2N=CN=C3N)[C@H](O)[C@@H]1OP(=O)([O-])[O-])[C@@H](O)C(=O)NCCC(=O)NCCS
- H2O (WATER; mnx:WATER), H2O, charge 0, SMILES [H]O[H]

The same reaction in each source database:
- ModelSEED: 4 NADPH + 14 H+ + Malonyl-CoA + 5 D-methylmalonyl-CoA + Rifamycin-Cyc-Pentaketide-Acps = 2 H2O + 4 NADP + 6 CoA + 6 CO2 + Rifamycin-Undecaketide-Acps

Names: RXN-9602.c

Source identifiers: ModelSEED rxn25696
MetaNetX MNXR177514
